STAT5B: pathway-derived functional interactions
Reactome functional interaction network. Organism: Homo sapiens.

STAT5B acts on [activation, catalysis, inhibition, same complex, shared input] JAK1, JAK2, LYN.
STAT5B acts on [catalysis, inhibition, same complex, shared input] CSF3, CSF3R, HCK, SYK, TYK2.
STAT5B acts on [catalysis] AKT1, AKT2, AKT3, PRKCE, PRKCG, PRKCI, PRKCQ, PRKD1, PRKD2, PRKD3.
STAT5B acts on [expression control] BCL6, CCND1, CCND3, CEL, EGFR, ESR1, IFNG, IGF1, IL6ST, MET, MUC1, OSM, PAX5, PIM1, PRF1, RNMT, TIMP3, TNF, ZNF395.
STAT5B acts on and is acted on by [activation, expression control, same complex, shared input] IL2RA.
STAT5B acts on and is acted on by [expression control] RARA.
STAT5B is acted on by [activation, catalysis, same complex, shared input] JAK3.
STAT5B is acted on by [activation, same complex, shared input] CSF2, CSF2RA, CSF2RB, EPO, EPOR, ERBB4, IL2, IL2RG, IL3, IL3RA, IL5, IL5RA, PDGFB, PDGFRB.
STAT5B is acted on by [activation] ANGPT2, CXCL12, CXCR4, IL4, IL4R, NRG1, PTK2B, PTPN1, PTPN2, TEK.
STAT5B is acted on by [catalysis] BCR, CUX1, FGFR1OP2, MAPK15, MAPK3, MAPK6, MAPK7, ZMYM2.
STAT5B is acted on by [expression control] CEBPB, E2F6, EP300, FOXA1, FOXA2, GABPA, HDAC2, HNF4A, HNF4G, JUND, MAFF, MAFK, RXRA, SP1, TCF7L2.
STAT5B is functionally linked, without direction, to [activation, inhibition, same complex, shared input] IL2RB, LCK.
STAT5B is functionally linked, without direction, to [same complex, shared input] CSH1, ERBB2, FYN, GAB1, GAB2, GAB3, GH1, GH2, GHR, IL7, IL7R, IL9, IL9R, IRS2, KIT, KITLG, LEP, LEPR, PDGFA, PDGFRA, PIK3CB, PLCG1, PRL, PRLR, RASA1, RASAL2, SHC3, SOS1, SOS2, SRC, YES1.
STAT5B is functionally linked, without direction, to [same complex] ETV6, FLT3, GOLGB1, GRB2, PTPN11, SPTBN1, STAT3.
STAT5B is inhibited by (-) [inhibition] SOCS1, SOCS3.